Epor (MGI:MGI:95408)
Organism: Mus musculus
Type: Gene Ontology causal activity model

Annotated activities:
- Epor acts causally upstream of or within decidualization [direct assay: PMID 17300687]
- Epor acts causally upstream of or within signal transduction [direct assay: PMID 17300687]
- Epor acts causally upstream of or within heart development (results in development of heart) [mutant phenotype: PMID 11807041]
- Epor acts causally upstream of or within brain development (results in development of brain) [mutant phenotype: PMID 11807041]
- Epor acts causally upstream of or within embryo development [direct assay: PMID 17300687]
- Epor has protein binding; input Rnf41 [physical interaction: PMID 18495327]